mRNA turnover protein 4
KEGG ortholog K14815
Symbol: MRT4

[Functional classification]
- KEGG Orthology (KO) > Brite Hierarchies > Protein families: genetic information processing > Ribosome biogenesis
- Ribosome biogenesis > Eukaryotic type > Pre-60S particles > Export and cytoplasmic maturation factors

[Genes in model organisms]
- Homo sapiens (human): MRTO4
- Mus musculus (house mouse): Mrto4-ps2, Mrto4
- Drosophila melanogaster (fruit fly): RpLP0-like
- Caenorhabditis elegans (nematode): F10E7.5
- Saccharomyces cerevisiae (budding yeast): MRT4
- Arabidopsis thaliana (thale cress): AT1G25260
- Rattus norvegicus (rat): Mrto4
- Danio rerio (zebrafish): mrto4
- Schizosaccharomyces pombe (fission yeast): mrt4
- Oryza sativa japonica (Japanese rice): 4349548, 9270809

[Cross-references]
- COG: COG0244

[References]
- Lo KY et al. Ribosome stalk assembly requires the dual-specificity phosphatase Yvh1 for the exchange of Mrt4 with P0. J Cell Biol 186:849-62 (2009) PMID:19797078
- Sugiyama M et al. Genetic interactions of ribosome maturation factors Yvh1 and Mrt4 influence mRNA decay, glycogen accumulation, and the expression of early meiotic genes in Saccharomyces cerevisiae. J Biochem 150:103-11 (2011) PMID:21474464
